Organism: Homo sapiens

Regulation collected from pathway and interaction resources:
- Binding partners, no direction known: ATXN1 [HPRD, SPIKE; PMID 16713569]

Intercellular roles and location: ecm, extracellular, intracellular, plasma membrane, secreted, transmembrane, transmembrane predicted

Target: ENTPD6
Identifier: O75354
Protein name: Ectonucleoside triphosphate diphosphohydrolase 6